# Protein kinase A

Organism: Homo sapiens

## Reactions it takes part in
Protein kinase A + 4 cAMP <=> 2 Protein kinase A regulatory subunit + 2 Protein kinase A catalytic subunit

## Regulation
cAMP activates (+) Protein kinase A

## Subunits
cAMP-dependent protein kinase catalytic subunit alpha (PRKACA, UniProt P17612), EC 2.7.11.11. Phosphorylates a large number of substrates in the cytoplasm and the nucleus
cAMP-dependent protein kinase catalytic subunit beta (PRKACB, UniProt P22694), EC 2.7.11.11. Mediates cAMP-dependent signaling triggered by receptor binding to GPCRs. PKA activation regulates diverse cellular processes such as cell proliferation, the cell cycle, differentiation and regulation of microtubule dynamics, chromatin condensation and decondensation, nuclear envelope disassembly and reassembly, as well as regulation of intracellular transport mechanisms and ion flux. Regulates the abundance of compartmentalized pools of its regulatory subunits through phosphorylation of PJA2 which binds and ubiquitinates these subunits, leading to their subsequent proteolysis (PubMed:12420224, PubMed:21423175). Phosphorylates GPKOW which regulates its ability to bind RNA (PubMed:21880142).
cAMP-dependent protein kinase type I-alpha regulatory subunit (PRKAR1A, UniProt P10644)
cAMP-dependent protein kinase catalytic subunit gamma (PRKACG, UniProt P22612), EC 2.7.11.11. Phosphorylates a large number of substrates in the cytoplasm and the nucleus
cAMP-dependent protein kinase type I-beta regulatory subunit (PRKAR1B, UniProt P31321)
cAMP-dependent protein kinase type II-beta regulatory subunit (PRKAR2B, UniProt P31323). Type II regulatory chains mediate membrane association by binding to anchoring proteins, including the MAP2 kinase
cAMP-dependent protein kinase type II-alpha regulatory subunit (PRKAR2A, UniProt P13861). Type II regulatory chains mediate membrane association by binding to anchoring proteins, including the MAP2 kinase